MNXR168767: reaction in the MetaNetX namespace

Reaction: 3 malonyl-CoA + 16-hydroxyhexadecanoyl-CoA + 3 H(+) = 3 CO2 + 4-hydroxy-6-(17-hydroxy-2-oxoheptadecyl)pyran-2-one + 4 CoA
Mass and charge balanced.
Compounds:
- malonyl-CoA (MNXM1106093; chebi:57384), C24H33N7O19P3S, charge -5, SMILES CC(C)(COP(=O)([O-])OP(=O)([O-])OC[C@H]1O[C@@H](N2C=NC3=C2N=CN=C3N)[C@H](O)[C@@H]1OP(=O)([O-])[O-])[C@@H](O)C(=O)NCCC(=O)NCCSC(=O)CC(=O)[O-]
- 16-hydroxyhexadecanoyl-CoA (MNXM145650; chebi:84207), C37H62N7O18P3S, charge -4, SMILES CC(C)(COP(=O)([O-])OP(=O)([O-])OC[C@H]1O[C@@H](N2C=NC3=C2N=CN=C3N)[C@H](O)[C@@H]1OP(=O)([O-])[O-])[C@@H](O)C(=O)NCCC(=O)NCCSC(=O)CCCCCCCCCCCCCCCO
- H(+) (MNXM1; mnx:PROTON), H, charge 1, SMILES [H+]
- CO2 (MNXM13; chebi:16526), CO2, charge 0, SMILES O=C=O
- 4-hydroxy-6-(17-hydroxy-2-oxoheptadecyl)pyran-2-one (MNXM146956; chebi:85492), C22H36O5, charge 0, SMILES O=C(CCCCCCCCCCCCCCCO)CC1=CC(O)=CC(=O)O1
- CoA (MNXM727276; chebi:57287), C21H32N7O16P3S, charge -4, SMILES CC(C)(COP(=O)([O-])OP(=O)([O-])OC[C@H]1O[C@@H](N2C=NC3=C2N=CN=C3N)[C@H](O)[C@@H]1OP(=O)([O-])[O-])[C@@H](O)C(=O)NCCC(=O)NCCS

The same reaction in each source database:
- Rhea 45920: 16-hydroxyhexadecanoyl-CoA + 3 malonyl-CoA + 3 H(+) = 4-hydroxy-6-(17-hydroxy-2-oxoheptadecyl)pyran-2-one + 3 CO2 + 4 CoA
